MNXR172605: reaction in the MetaNetX namespace

Reaction: N-p-Coumaroyltyramine + CoA = 4-coumaroyl-CoA + tyramine
Not balanced or not checked.
Compounds:
- N-p-Coumaroyltyramine (MNXM1100042; sabiorkM:30651)
- CoA (MNXM727276; chebi:57287), C21H32N7O16P3S, charge -4, SMILES CC(C)(COP(=O)([O-])OP(=O)([O-])OC[C@H]1O[C@@H](N2C=NC3=C2N=CN=C3N)[C@H](O)[C@@H]1OP(=O)([O-])[O-])[C@@H](O)C(=O)NCCC(=O)NCCS
- 4-coumaroyl-CoA (MNXM1363815; chebi:57355), C30H38N7O18P3S, charge -4, SMILES CC(C)(COP(=O)([O-])OP(=O)([O-])OC[C@H]1O[C@@H](N2C=NC3=C2N=CN=C3N)[C@H](O)[C@@H]1OP(=O)([O-])[O-])[C@@H](O)C(=O)NCCC(=O)NCCSC(=O)C=CC1=CC=C(O)C=C1
- tyramine (MNXM603; chebi:327995), C8H12NO, charge 1, SMILES [NH3+]CCC1=CC=C(O)C=C1
EC numbers: 2.3.1

The same reaction in each source database:
- SABIO-RK 14781: 4-Coumaroyl-CoA + Tyramine = Coenzyme A + N-p-Coumaroyltyramine
